Organism: Rattus norvegicus
Source: CORUM
Cell line: PC12 cells
Purification: coimmunoprecipitation
Reference: PMID 17724123

Subunits (4):
- Rapgef2 (Rap guanine nucleotide exchange factor 2): Rap guanine nucleotide exchange factor 2
- Ntrk1 (neurotrophic receptor tyrosine kinase 1): High affinity nerve growth factor receptor
- Magi2 (membrane associated guanylate kinase, WW and PDZ domain containing 2): Membrane-associated guanylate kinase, WW and PDZ domain-containing protein 2
- Kidins220 (kinase D-interacting substrate 220): Kinase D-interacting substrate of 220 kDa

Complex: Kidins220-Magi2-Ntrk1-Rapgef2 complex
At late endosomes, the complex induces sustained activation of Rap1 and ERK, resulting in neurite outgrowth.
Functions: neuron projection development; late endosome membrane
